EC 2.6.1.6: leucine transaminase

Reaction catalysed:
- L-leucine + 2-oxoglutarate = 4-methyl-2-oxopentanoate + L-glutamate
Other names: leucine aminotransferase
Comments:
- Differs from EC 2.6.1.42 in that it does not act on L-valine or L-isoleucine, although it does act on L-methionine.
Class: Transferases (EC 2.-.-.-) > Transferring nitrogenous groups (EC 2.6.-.-) > Transaminases (EC 2.6.1.-)
Rhea reactions: L-leucine + 2-oxoglutarate = 4-methyl-2-oxopentanoate + L-glutamate (RHEA:18321)
